ORC1: pathway-derived functional interactions
Reactome functional interaction network. Organism: Homo sapiens.

- ORC1 acts on [activation] POLA1, POLA2, POLE, POLE2, POLE3, POLE4, PRIM1, PRIM2.
- ORC1 is acted on by [activation, same complex, shared input] CDC6.
- ORC1 is acted on by [activation, same complex] MCM8.
- ORC1 is acted on by [catalysis, same complex, shared input] CDK2.
- ORC1 is acted on by [catalysis] ADRM1, ATR, ATRIP, CUL1, PSMA1, PSMA2, PSMA3, PSMA4, PSMA5, PSMA6, PSMA7, PSMB1, PSMB2, PSMB3, PSMB4, PSMB5, PSMB6, PSMB7, PSMC1, PSMC2, PSMC3, PSMC4, PSMC5, PSMC6, PSMD1, PSMD11, PSMD12, PSMD13, PSMD14, PSMD2, PSMD3, PSMD6, PSMD7, PSMD8, RBX1, SEM1, SKP1, SKP2.
- ORC1 is functionally linked, without direction, to [same complex, same reaction, shared input] H3-3A, H3C1, H3C15, H4C1.
- ORC1 is functionally linked, without direction, to [same complex, shared input] CCNB1, CDC45, CDC7, CDK1, CDT1, CLSPN, DBF4, MCM10, MCM2, MCM3, MCM4, MCM5, MCM6, MCM7, ORC2, ORC3, ORC4, ORC5, ORC6, RPA1, RPA2, RPA3, RPA4.
- ORC1 is functionally linked, without direction, to [shared input] RPS27A, UBA52, UBB, UBC.